Pathway figure: Signal transducer and activator of transcription 3 (Stat3) signaling
Paper: Targeting the Interleukin-6/Jak/Stat Pathway in Human Malignancies. Pasquale Sansone, et al. J Clin Oncol. 2012 Mar 20;30(9):1005-1014. PMC3341105, F2
Automatic matches of the figure's words to Homo sapiens gene names (unchecked): SRC, CD44, MTOR

Caption: Signal transducer and activator of transcription 3 (Stat3) signaling. Canonical: Stat3 is tyrosine phosphorylated by Janus kinase (Jak) kinases in response to cytokine/growth factor activation of cell surface receptors (eg, receptor tyrosine kinases [RTKs], glycoprotein 130 [gp130] with either interleukin-6 receptor [IL-6R] or soluble IL-6R [sIL-6R]). On tyrosine phosphorylation (PY), Stat3 dimerizes and localizes to the nucleus, where it binds to Stat3 responsive elements. Stat3 is also serine phosphorylated (PS). Soluble factors that activate Stat3 include the IL-6 family of cytokines. Noncanonical: Unphosphorylated Stat3 can bind to either nuclear factor κB (NFκB) or CD44 in the cytoplasm; the complexes translocate into the nucleus, where they bind NFκB (IKE) and Stat3 DNA-binding elements. Acetylated Stat3 is required for association with CD44. PS Stat3 and PY Stat3 can also localize into the mitochondria, where they modulate ATP production. Agents to inhibit the Stat3 canonical pathway include targeting Jak (CEP-701, XL019, INCB018424, AZD1480) and the IL-6/sIL-6R interaction (tocilizumab, CNTO-328). HAT, histone acetyltransferase; HDAC, histone deacetylase; ISRE, interferon stimulated response element; MAPK, mitogen-activated protein kinase; mTOR, mammalian target of rapamycin; PIAS, protein inhibitors of activated Stat; SOCS, suppressor of cytokin signaling.
